DENND2B (suppression of tumorigenicity 5)
Signalling relations curated in SPIKE. Organism: Homo sapiens.

Interacts with: MTTP [PMID 9632734]; ABL1 (Y2H) [PMID 17145710]; GRB2 (Y2H) [PMID 9632734, 17145710]; SFN [PMID 15778465]; SMAD2 (Y2H) [PMID 15231748]